Participants:
- cholesterol: CHEBI:16113; formula C27H46O, charge 0; SMILES CC(C)CCC[C@@H](C)[C@H]1CC[C@H]2[C@@H]3CC=C4C[C@@H](O)CC[C@]4(C)[C@H]3CC[C@]12C
- a 1,2-diacyl-sn-glycero-3-phosphocholine [1,2-diacyl-sn-glycero-3-phosphocholine]: CHEBI:57643; formula C10H18NO8PR2, charge 0; SMILES [1*]C(=O)OC[C@H](COP(=O)([O-])OCC[N+](C)(C)C)OC([2*])=O
- a cholesterol ester [cholesteryl ester]: CHEBI:17002; formula C28H45O2R, charge 0; SMILES *C(=O)O[C@H]1CC[C@@]2(C)C(=CC[C@H]3[C@@H]4CC[C@H]([C@H](C)CCCC(C)C)[C@@]4(C)CC[C@@H]32)C1
- a 1-acyl-sn-glycero-3-phosphocholine [1-O-acyl-sn-glycero-3-phosphocholine]: CHEBI:58168; formula C9H19NO7PR, charge 0; SMILES [1*]C(=O)OC[C@@H](O)COP(=O)([O-])OCC[N+](C)(C)C
Reaction SMILES (left to right): [H][C@@]12C/C=C3/C[C@@H](O)CC[C@]3(C)[C@@]1([H])CC[C@@]1(C)[C@@]2([H])CC[C@]1([H])[C@H](C)CCCC(C)C.[1*]C(=O)OC[C@]([H])(COP(=O)([O-])OCC[N+](C)(C)C)OC([2*])=O>>*C(=O)O[C@H]1CC[C@@]2(C)/C(=C\C[C@@]3([H])[C@]4([H])CC[C@]([H])([C@H](C)CCCC(C)C)[C@@]4(C)CC[C@@]32[H])C1.[1*]C(=O)OC[C@@H](O)COP(=O)([O-])OCC[N+](C)(C)C
Status: approved, chemically balanced.

Literature: PMID:19065001

These participants make up RHEA:34087: cholesterol + a 1,2-diacyl-sn-glycero-3-phosphocholine = a cholesterol ester + a 1-acyl-sn-glycero-3-phosphocholine
Gene Ontology function: GO:0004607 phosphatidylcholine-sterol O-acyltransferase activity
Cross-references: Reactome R-HSA-264695.5; KEGG R02692
Specific form of: a sterol + a 1,2-diacyl-sn-glycero-3-phosphocholine = a sterol ester + a 1-acyl-sn-glycero-3-phosphocholine (RHEA:21204)
General form of 1 reaction(s):
- a 1-hexadecanoyl-2-acyl-sn-glycero-3-phosphocholine + cholesterol = a cholesterol ester + 1-hexadecanoyl-sn-glycero-3-phosphocholine (RHEA:53452)
